EC 1.3.1.B14: curacin A enoyl-acyl carrier protein reductase (BRENDA)
Reaction: (2E,4E,6E,10Z)-4-methyl-11-[2-[(1R,2S)-2-methylcyclopropyl]-4,5-dihydro-1,3-thiazol-4-yl]undeca-2,4,6,10-tetraenoyl-[acyl-carrier-protein] + NADPH + H+ = (2E,4E,6E,10Z)-4-methyl-11-[2-[(1R,2S)-2-methylcyclopropyl]-4,5-dihydro-1,3-thiazol-4-yl]undeca-4,6,10-trienoyl-[acyl-carrier-protein] + NADP+
Class: Oxidoreductases > Acting on the CH-CH group of donors > With NAD+ or NADP+ as acceptor
Synonyms: curacin enoyl reductase, CurK

Protein in Lyngbya majuscula: curK (Q6DNE2) [Khare 2015]
Natural substrates and products in Lyngbya majuscula: (2E,4E,6E,10Z)-4-methyl-11-[2-[(1R,2S)-2-methylcyclopropyl]-4,5-dihydro-1,3-thiazol-4-yl]undeca-2,4,6,10-tetraenoyl-[acyl-carrier-protein] + NADPH + H+ -> (2E,4E,6E,10Z)-4-methyl-11-[2-[(1R,2S)-2-methylcyclopropyl]-4,5-dihydro-1,3-thiazol-4-yl]undeca-4,6,10-trienoyl-[acyl-carrier-protein] + NADP+ [Khare 2015]
Substrates and products in Lyngbya majuscula: crotonyl-CoA + NADPH + H+ -> butanoyl-CoA + NADP+ [Khare 2015]
Cofactors in Lyngbya majuscula: NADPH (loops that contact NADPH show flexibility) [Khare 2015]
Function in Lyngbya majuscula: physiological function (enzyme is involved in biosynthesis of anticancer agent curacin A) [Khare 2015]
Names used in Lyngbya majuscula: curacin enoyl reductase [Khare 2015]; CurK [Khare 2015]

References:
[Khare 2015] Khare, D.; Hale, W.; Tripathi, A.; Gu, L.; Sherman, D.; Gerwick, W.; Hakansson, K.; Smith, J. Structural basis for cyclopropanation by a unique enoyl-acyl carrier protein reductase (2015), Structure, 23, 2213-2223 .